# Deutzioside pentaacetate
KEGG compound C11669

[Properties]
Formula: C25H32O14
Exact mass: 556.1792
Mol weight: 556.5132

[Classification]
Lipids > PR  Prenol lipids > PR01 Isoprenoids > PR0102 C10 isoprenoids (monoterpenes) > PR010207 Iridoid, 10-alkyliridoid and secoiridoid monoterpenoids

[Cross-references]
PubChem: 13834
ChEBI: 4459
LIPIDMAPS: LMPR0102070034
3DMET: B04300
NIKKAJI: J2.775.780D
